PSMD8 (proteasome (prosome, macropain) 26S subunit, non-ATPase, 8)
Signalling relations curated in SPIKE. Organism: Homo sapiens.

- Member of: 26S proteosome (complex)
- Interacts with: PSMD4 (IP) [PMID 16990800]; SMAD2 (Y2H) [PMID 15231748]; SMAD9 (IP) [PMID 15231748, 16189514]; PAAF1 (Y2H) [PMID 17145710, 17353931]; PSMD6 (Y2H) [PMID 17145710, 17353931]; UCHL5 (IP) [PMID 16189514]; TRAF6 (Y2H) [PMID 14743216, 17145710]; MCC (Y2H) [PMID 17145710]; ARF6 (Y2H) [PMID 17145710]; PSMD13 (IP) [PMID 17353931]